Automatic matches of the figure's words to Homo sapiens gene names (unchecked): TLR4, FZD1, CTNNB1, TIRAP, NOD1, TRAF6, SMAD3, CARD9, TAB1, MAP2K3, MAP2K4

Caption: Schematic representation of the immune signaling responses occurring in chickens infected with Salmonella. (A) Salmonella infection of chicken macrophages in vitro activates TLR4 and NOD-like receptor signaling pathways leading to the activation of unique transcriptional activators involved in inducing pro-inflammatory responses (). (B) Kinome analysis of cecal tissue from Salmonella-infected chickens revealed differential phosphorylation of TGF-β and non-canonical Wnt signaling pathways suggesting a dampening of pro-inflammatory responses that supports Salmonella evading host immune defenses and establishing a persistent local infection (). Figure is adapted from He et al. () and Kogut et al. (); additional signaling responses have been characterized through biochemical analyses of TLR4, CARD9, and the NLRP3 inflammasome in bone marrow-derived macrophages and are described elsewhere (–). Protein identities in the figure that are colored (i.e., purple, blue, and pink) were identified as differentially phosphorylated (p < 0.05) (, ). Figure is adapted from KEGG Pathway Mapper (https://www.genome.jp/kegg/mapper.html), and generated using BioRender. “P” designates protein in its phosphorylated state. AP-1, adaptor protein complex 1; CAMK2A, calcium/calmodulin-dependent protein kinase type II subunit alpha; CARD, caspase recruitment domain-containing protein; cIAP, cellular inhibitor of apoptosis; ERK, extracellular signal-regulated kinase; FZD1, Frizzled-1; GSK3β, glycogen synthase kinase-3 beta; IκB, NF-κB inhibitor alpha; IKKα, inhibitor of nuclear factor kappa-B kinase subunit alpha; IRAK, interleukin-1 receptor-associated kinase; JNK, c-Jun N-terminal kinase; MAP, mitogen-activated protein kinase; MYD88, myeloid differentiation primary response protein; NFAT, nuclear factor of activated T-cells; NFκB, nuclear factor kappa B; NOD, nucleotide-binding oligomerization domain-containing protein; P70S6K, ribosomal protein S6 kinase beta-1; PKC, protein kinase C alpha type; RIP, receptor-interacting serine/threonine-protein kinase; Smad, mothers against decapentaplegic homolog; TAB, TAK1-binding protein; TAK, mitogen-activated protein kinase; TGFβ, transforming growth factor beta; TGFβR, TGFβ receptor; TIRAP, toll/interleukin-1 receptor domain-containing adaptor protein; TRAF, TNF receptor-associated factor.
Paper: From Beef to Bees: High-Throughput Kinome Analysis to Understand Host Responses of Livestock Species to Infectious Diseases and Industry-Associated Stress. Antonio Facciuolo, et al. Front Immunol. 2020;11:765. PMC7243914, F5
Pathway figure: Immune signaling responses occurring in chickens infected with Salmonella
